Organism: Mus musculus
Source: miRTarBase
Content: experimentally tested microRNA to target interactions; genes are those of the organism named

Weak evidence from HITS-CLIP聽, PMID 24038734 (2):
Atg9a, Fam216a

microRNA: hsa-miR-10b-5p
